MNXR106055: Resistance-Nodulation-Cell Division (RND)

Reaction: hydrogencarbonate (MNXM1094693) [side 1] + 2,4-dinitrophenyl-S-glutathione (MNXM1101886) [side 1] + chenodeoxycholate (MNXM727182) [side 2] = hydrogencarbonate (MNXM1094693) [side 2] + 2,4-dinitrophenyl-S-glutathione (MNXM1101886) [side 2] + chenodeoxycholate (MNXM727182) [side 1]
Mass and charge balanced. Transport between compartments.
Compounds:
- hydrogencarbonate (MNXM1094693; chebi:17544), CHO3, charge -1, SMILES [H]OC(=O)[O-]
- 2,4-dinitrophenyl-S-glutathione (MNXM1101886; chebi:133977), C16H18N5O10S, charge -1, SMILES [NH3+][C@@H](CCC(=O)N[C@@H](CSC1=C([N+](=O)[O-])C=C([N+](=O)[O-])C=C1)C(=O)NCC(=O)[O-])C(=O)[O-]
- chenodeoxycholate (MNXM727182; chebi:36234), C24H39O4, charge -1, SMILES C[C@H](CCC(=O)[O-])[C@H]1CC[C@H]2[C@@H]3[C@H](O)C[C@@H]4C[C@H](O)CC[C@]4(C)[C@H]3CC[C@]12C
EC numbers: 2.A.60.1.14

The same reaction in each source database:
- BiGG r2158 (Resistance-Nodulation-Cell Division (RND)): Bicarbonate [extracellular] + Chenodeoxycholate [cytosol] + S-glutathionyl-2-4-dinitrobenzene [extracellular] = Bicarbonate [cytosol] + Chenodeoxycholate [extracellular] + S-glutathionyl-2-4-dinitrobenzene [cytosol]
- VMH r2158: Bicarbonate [cytosol] + chenodeoxycholate [extracellular] + 1-(S-Glutathionyl)-2,4-Dinitrobenzene [cytosol] => Bicarbonate [extracellular] + chenodeoxycholate [cytosol] + 1-(S-Glutathionyl)-2,4-Dinitrobenzene [extracellular]
